CblR regulon
Thermococcus sibiricus MM 739, RegPrecise 3

Biological process: Cobalamin biosynthesis
Regulog: CblR - Thermococcales
Regulator type: Transcription factor
Size: 8 genes in 6 operons
Method: comparative genomics reconstruction; positions are relative to the first gene's start codon

Regulated operons:
Operon mutB_N
  Site: CTGGATAAAATGTCCAA at -88 (score 5.5)
  mutB_N (TSIB_0812): Methylmalonyl-CoA mutase (EC 5.4.99.2), alpha subunit, N-terminal
Operon meaB-mceE
  Site: TTGGATAATTAATCCAA at -17 (score 5.8)
  meaB (TSIB_1401): GTP-dependent assembly of methylmalonyl-CoA mutase
  mceE (TSIB_1400): Methylmalonyl-CoA epimerase (EC 5.1.99.1)
Operon btuC-btuD
  Site: TTGGATAAATAATCCAG at -24 (score 5.6)
  btuC (TSIB_1460): Vitamin B12 ABC transporter, permease component BtuC
  btuD (TSIB_1459): Vitamin B12 ABC transporter, ATPase component BtuD
Operon nrdJ
  Site: TTGGATAAAATATCCGA at -185 (score 5.4)
  nrdJ (TSIB_1142): Ribonucleotide reductase of class II (coenzyme B12-dependent) (EC 1.17.4.1) @ intein-containing
Operon btuF
  Site: TTGGACAAAATATCCAA at 56 (score 5.6)
  btuF (TSIB_1577): Vitamin B12 ABC transporter, B12-binding component BtuF
Operon mutB_C
  Site: ATGGATAAAATATCCAA at -87 (score 5.7)
  mutB_C (TSIB_1402): B12 binding domain of Methylmalonyl-CoA mutase (EC 5.4.99.2)
